ATG39 Scer is an outer nuclear membrane protein
GO-CAM causal activity model. Organism: Saccharomyces cerevisiae S288C.
Gene products: ATG39

Other statements:
- ATG39 (located in nuclear outer membrane) [direct assay: PMID 35061008]